Organism: Aliivibrio fischeri (strain ATCC 700601 / ES114) (Vibrio fischeri)

Member: Fructose-1,6-bisphosphatase class 1, gene fbp (VF_0264), UniProt Q5E887, EC 3.1.3.11
  beta-D-fructose 1,6-bisphosphate + H2O = beta-D-fructose 6-phosphate + phosphate [RHEA:11064]
  Cofactors: Mg(2+)
  Location: Cytoplasm
  Evidence for the pathway: by sequence model
Member: Phosphoenolpyruvate carboxykinase (ATP), gene pckA (VF_2478), UniProt Q5E1X3, EC 4.1.1.49
  oxaloacetate + ATP = phosphoenolpyruvate + ADP + CO2 [RHEA:18617]
  Cofactors: Mn(2+)
  Location: Cytoplasm
  Evidence for the pathway: by sequence model
Member: Glucose-6-phosphate isomerase, gene pgi (VF_0304), UniProt Q5E847, EC 5.3.1.9
  alpha-D-glucose 6-phosphate = beta-D-fructose 6-phosphate [RHEA:11816]
  Location: Cytoplasm
  Function: Catalyzes the reversible isomerization of glucose-6-phosphate to fructose-6-phosphate.
  Evidence for the pathway: by sequence model
Member: Triosephosphate isomerase, gene tpiA (VF_0206), UniProt Q5E8E5, EC 5.3.1.1
  D-glyceraldehyde 3-phosphate = dihydroxyacetone phosphate [RHEA:18585]
  Location: Cytoplasm
  Function: Involved in the gluconeogenesis. Catalyzes stereospecifically the conversion of dihydroxyacetone phosphate (DHAP) to D-glyceraldehyde-3-phosphate (G3P).
  Evidence for the pathway: by sequence model

Pathway: gluconeogenesis (carbohydrate biosynthesis) in Aliivibrio fischeri (strain ATCC 700601 / ES114) (Vibrio fischeri).
